GYS2: pathway-derived functional interactions
Reactome functional interaction network. Organism: Homo sapiens.

GYS2 acts on [catalysis, same complex, shared input] EPM2A.
GYS2 is acted on by [catalysis, same complex, shared input] PPP1R3C.
GYS2 is acted on by [catalysis] GBE1, GSK3A, GSK3B, NHLRC1.
GYS2 is functionally linked, without direction, to [same complex] GYG2.
GYS2 is functionally linked, without direction, to [shared input] RPS27A, UBA52, UBB, UBC.